ROS Detoxification in Escherichia coli DH5[alpha]
Subsystem of iEC1368_DH5a, a genome-scale metabolic model of Escherichia coli DH5[alpha]. It holds 2 reactions and 4 genes.
The model file names no subsystems; reactions are grouped by the subsystem or pathway that their identifiers have in BiGG, VMH, KEGG or MetaCyc, so a group may be only a fragment of its pathway.

reaction | equation | compartment | EC | gene rule | PMID
CAT: Catalase | 2 Hydrogen peroxide → 2 H2O + O2 | cytosol | 1.11.1.21, 1.11.1.6 | KatE or KatG | - Closed in the default model.
SPODM: Superoxide dismutase | 2 H+ + 2 Superoxide anion → Hydrogen peroxide + O2 | cytosol | 1.15.1.1 | SodA or SodB | - Closed in the default model.

Genes: KatE, KatG, SodA, SodB